MNXR143672: ethanol:quinone oxidoreductase

Reaction: ethanol (MNXM1108092) + a ubiquinone (MNXM731777) = acetaldehyde (MNXM75) + Ubiquinol (MNXM90307)
Not balanced or not checked.
Compounds:
- ethanol (MNXM1108092; chebi:16236), C2H6O, charge 0, SMILES CCO
- a ubiquinone (MNXM731777; chebi:16389), C14H18O4, charge 0, SMILES COC1=C(OC)C(=O)C(CC=C(C)C)=C(C)C1=O
- acetaldehyde (MNXM75; chebi:15343), C2H4O, charge 0, SMILES CC=O
- Ubiquinol (MNXM90307; keggC:C00390), C19H28O4, charge 0, SMILES COC1=C(OC)C(O)=C(C/C=C(\C)CCC=C(C)C)C(C)=C1O
EC numbers: 1.1.5.5 (alcohol dehydrogenase (quinone))

The same reaction in each source database:
- KEGG R09479 (ethanol:quinone oxidoreductase): Ethanol + Ubiquinone <=> Acetaldehyde + Ubiquinol
